MNXR157426: reaction in the MetaNetX namespace

Reaction: S)-4-Hydroxymandelonitrile + NADP(+) = (4-hydroxyphenyl)acetaldehyde + O2 + NADPH
Not balanced or not checked.
Compounds:
- S)-4-Hydroxymandelonitrile (MNXM1093190; biggM:hmn4)
- NADP(+) (MNXM5; chebi:58349), C21H25N7O17P3, charge -3, SMILES NC(=O)C1=CC=C[N+]([C@@H]2O[C@H](COP(=O)([O-])OP(=O)([O-])OC[C@H]3O[C@@H](N4C=NC5=C4N=CN=C5N)[C@H](OP(=O)([O-])[O-])[C@@H]3O)[C@@H](O)[C@H]2O)=C1
- (4-hydroxyphenyl)acetaldehyde (MNXM479; chebi:15621), C8H8O2, charge 0, SMILES O=CCC1=CC=C(O)C=C1
- O2 (MNXM735438; chebi:15379), O2, charge 0, SMILES O=O
- NADPH (MNXM738702; chebi:57783), C21H26N7O17P3, charge -4, SMILES NC(=O)C1=CN([C@@H]2O[C@H](COP(=O)([O-])OP(=O)([O-])OC[C@H]3O[C@@H](N4C=NC5=C4N=CN=C5N)[C@H](OP(=O)([O-])[O-])[C@@H]3O)[C@@H](O)[C@H]2O)C=CC1

The same reaction in each source database:
- BiGG FBFM3: Nicotinamide adenine dinucleotide phosphate + S)-4-Hydroxymandelonitrile = Nicotinamide adenine dinucleotide phosphate - reduced + O2 O2 + 4-Hydroxyphenylacetaldehyde
